EC 1.4.1.16: diaminopimelate dehydrogenase

Other names: meso-diaminopimelate D-dehydrogenase
Class: Oxidoreductases (EC 1.-.-.-) > Acting on the CH-NH2 group of donors (EC 1.4.-.-) > With NAD(+) or NADP(+) as acceptor (EC 1.4.1.-)
Reaction catalysed:
- meso-2,6-diaminopimelate + NADP(+) + H2O = (S)-2-amino-6-oxoheptanedioate + NH4(+) + NADPH + H(+)
Rhea reactions: meso-2,6-diaminopimelate + NADP(+) + H2O = (S)-2-amino-6-oxoheptanedioate + NH4(+) + NADPH + H(+) (RHEA:13561)
Pathways recorded on its proteins:
- Amino-acid biosynthesis; L-lysine biosynthesis via DAP pathway; DL-2,6-diaminopimelate from (S)-tetrahydrodipicolinate (5)

Swiss-Prot proteins (5 in 5 organisms):
- Acetivibrio thermocellus (strain ATCC 27405 / DSM 1237 / JCM 9322 / NBRC 103400 / NCIMB 10682 / NRRL B-4536 / VPI 7372) (Clostridium thermocellum): ddh (A3DDX7)
- Bacteroides fragilis (strain ATCC 25285 / DSM 2151 / CCUG 4856 / JCM 11019 / LMG 10263 / NCTC 9343 / Onslow / VPI 2553 / EN-2): ddh (Q5L9Q6)
- Corynebacterium glutamicum (strain ATCC 13032 / DSM 20300 / JCM 1318 / BCRC 11384 / CCUG 27702 / LMG 3730 / NBRC 12168 / NCIMB 10025 / NRRL B-2784 / 534): ddh (P04964)
- Lysinibacillus sphaericus (Bacillus sphaericus): dapdh (Q9KWR0)
- Ureibacillus thermosphaericus: ddh (G1UII1)
